Text mining of the figure suggests these Homo sapiens genes: STAT3, BAX, IL21

Caption: (A) From Castermans et al, under normoxic conditions with the presence of basic fibroblastic growth factor (b-FGF), IL-21 activates the STAT1 pathway, which results in angiostatic effects. (B) From our study, under HSS conditions, IL-21R is upregulated; IL-21 promotes STAT3 signaling, leading to increased BCL-2/BAX ratio, and results in increased endothelial cell survival and angiogenesis.
Paper: Loss of Interleukin-21 Receptor Activation in Hypoxic Endothelial Cells Impairs Perfusion Recovery after Hindlimb Ischemia. Tao Wang, et al. Arterioscler Thromb Vasc Biol. ;35(5):1218-1225. PMC4865891, F6
Pathway figure: Loss of Interleukin-21 Receptor Activation in Hypoxic Endothelial Cells Impairs Perfusion Recovery after Hindlimb Ischemia
